DPH2 (DPH2 homolog (S. cerevisiae))
Signalling relations curated in SPIKE. Organism: Homo sapiens.

- Upstream: MYC activates (+) DPH2 by transcription regulation. MYC putative target genes [Zeller 2006, PMID 17093053]